Organism: Acinetobacter baumannii (strain AYE)

Sub-pathway: UMP from uracil
Step 1 of 1: Uracil phosphoribosyltransferase, gene upp (ABAYE3047), UniProt B0V8B1, EC 2.4.2.9
  UMP + diphosphate = 5-phospho-alpha-D-ribose 1-diphosphate + uracil [RHEA:13017]
  Cofactors: Mg(2+)
  Regulation: Allosterically activated by GTP.
  Function: Catalyzes the conversion of uracil and 5-phospho-alpha-D-ribose 1-diphosphate (PRPP) to UMP and diphosphate.
  Evidence for the pathway: by sequence model

Pathway: UMP biosynthesis via salvage pathway (pyrimidine metabolism) in Acinetobacter baumannii (strain AYE).
